Organism: Salmonella newport (strain SL254)

Sub-pathway: AMP from IMP
Step 1 of 2: Adenylosuccinate synthetase, gene purA (SNSL254_A4727), UniProt B4T2S2, EC 6.3.4.4
  IMP + L-aspartate + GTP = N(6)-(1,2-dicarboxyethyl)-AMP + GDP + phosphate + 2 H(+) [RHEA:15753]
  Cofactors: Mg(2+)
  Location: Cytoplasm
  Evidence for the pathway: by sequence model

Pathway: AMP biosynthesis via de novo pathway (purine metabolism) in Salmonella newport (strain SL254).
